Relations of Homo sapiens THSD1P1 in Comparative Toxicogenomics Database, through Pathway Commons

THSD1P1 is affected by (-)-epigallocatechin 3-gallate [PMID 22079256]; aflatoxin B1 [PMID 27153756]; benzo[a]pyrene [PMID 27901495]; potassium chromate [PMID 22079256]; valproic acid [PMID 29154799].